MNXR168162: reaction in the MetaNetX namespace

Reaction: 1,2-dioctanoyl-sn-glycero-3-phospho-(1D-myo-inositol) (MNXM101196) + phosphate (MNXM9) = 1,2-dioctanoyl-sn-glycero-3-phospho-(1-D-myo-inositol-3-phosphate) (MNXM146754) + H2O (WATER)
Mass and charge balanced.

The same reaction in each source database:
- Rhea 42328: 1,2-dioctanoyl-sn-glycero-3-phospho-(1-D-myo-inositol-3-phosphate) + H2O = 1,2-dioctanoyl-sn-glycero-3-phospho-(1D-myo-inositol) + phosphate
